Text mining of the figure suggests these Homo sapiens genes: CCL2, CCR2, SMAD3, SPHK1, MTOR, IL6, IL10, NLRP3, RHOA, RAC1
Text mining of the figure suggests these Mus musculus genes: Ccl2, Ccr2, Smad3, Sphk1, Mtor, Il6, Il10, Nlrp3, Rhoa, Rac1

Caption: Role of S1P/S1PRs in macrophages. S1PRs on macrophages can be activated by extracellular molecules such as cytokines, chemokines, or growth factors. Receptor activation transmits a signal for sphingomyelinase (SMase) and ceramidase (CDase) to sequentially breakdown sphingomyelin and ceramide, respectively, to generate sphingosine. Phosphorylation (p) of the latter by Sphk1 produces S1P, which induces intracellular signaling to activate kinase-mediated phosphorylation of SphK1. Translocation of S1P from the cytosol to the cell membrane also leads to phosphorylation of sphingosine to S1P. SphK1 is essential for the TNF signaling pathway for downstream molecule NF-κB activation. Akt signaling molecules are activated by S1P1 and S1P4 and signal for macrophage activity and survival such as MCP-1 and MIP-1α. G protein through Rac1 and RhoA activation plays a role in S1P1 and S1P3 as the regulators of macrophage migration and infiltration. To the contrary, the migration signals are inhibited by S1P2, by which NLRP3 becomes a considerable signal to shade the S1P2 blockade mechanism to inhibit the macrophage death signal, caspase-11. Meanwhile, S1P5 signal activation regulates monocytes migration activity together with CCR2. TGF- β signaling pathway through molecules downstream of Smad3, Akt, and mTOR Smad3 mediates HIF-1α stabilization, and expression thus activates targeting genes containing HRE.
Paper: Macrophage Motility in Wound Healing Is Regulated by HIF-1α via S1P Signaling. Islamy Rahma Hutami, et al. Int J Mol Sci. 2021 Aug;22(16):8992. PMC8396560, F1
Pathway figure: Macrophage Motility in Wound Healing Is Regulated by HIF-1A via S1P Signaling
